An enzyme

Reaction
* ATP + (R)-mevalonate = ADP + (R)-5-phosphomevalonate

Reactions in KEGG
* ATP + (R)-Mevalonate <=> ADP + (R)-5-Phosphomevalonate (R02245)

Substrates
* ATP; (R)-mevalonate

Products
* ADP; (R)-5-phosphomevalonate

Pathways
* Terpenoid backbone biosynthesis (map00900)
* Metabolic pathways (map01100)
* Biosynthesis of secondary metabolites (map01110)

Name of this enzyme: mevalonate kinase
EC 2.7.1.36
Class: Transferases > Transferring phosphorus-containing groups > Phosphotransferases with an alcohol group as acceptor
Systematic name: ATP:(R)-mevalonate 5-phosphotransferase
Also called: mevalonate kinase (phosphorylating); mevalonate phosphokinase; mevalonic acid kinase; mevalonic kinase; mevalonate 5-phosphotransferase; MVA kinase; ATP:mevalonate 5-phosphotransferase

Comment
* CTP, GTP and UTP can also act as donors.

Orthologs
* mevalonate kinase (MVK, mvaK1, K00869): human MVK; budding yeast ERG12; Arabidopsis MK

History
* EC 2.7.1.36 created 1961

References
* Hellig H and Popjak G. Studies on the biosynthesis of cholesterol. XIII. Phosphomevalonic kinase from liver. J Lipid Res 2:235-243 (1961)
* LEVY HR and POPJAK G. Studies on the biosynthesis of cholesterol. 10. Mevalonic kinase from liver. Biochem J 75:417-28 (1960) PMID:14416398
* Markley K and Smallman E. Mevalonic kinase in rabbit liver. Biochim Biophys Acta 47:327-335 (1961)
* TCHEN TT. Mevalonic kinase: purification and properties. J Biol Chem 233:1100-3 (1958) PMID:13598740
